Regulon: sigH regulon
Organism: Streptomyces coelicolor A3(2)
Source: Abasy Atlas
Regulator gene: SCO5243

Activated targets (7):
- SCO1276, RNA polymerase ECF sigma factor: strong evidence
- SCO1541, regulator: strong evidence
- SCO2026, glutamate synthase large subunit: weak evidence
- dagA (SCO3471), extracellular agarase precursor: strong evidence
- rplY (SCO3124): weak evidence
- actIII (SCO5086), ketoacyl reductase: strong evidence
- prsH (SCO5244), anti-sigma factor: weak evidence

Targets with no stated sign (2):
- SCO2025, glutamate synthase subunit beta: weak evidence
- sigH (SCO5243), RNA polymerase sigma factor: weak evidence
